glycyrrhizinate beta-glucuronidase
Rhea reaction RHEA:17369

Enzyme classification: EC 3.2.1.128, glycyrrhizinate beta-glucuronidase
Equation: glycyrrhizin + H2O = 2-(beta-D-glucuronosyl)-D-glucuronate + glycyrrhetinate
Participants:
- glycyrrhizin [glycyrrhizinate(3−)]: CHEBI:29807; formula C42H59O16, charge -3; SMILES CC1(C)[C@@H](O[C@H]2O[C@H](C(=O)[O-])[C@@H](O)[C@H](O)[C@H]2O[C@@H]2O[C@H](C(=O)[O-])[C@@H](O)[C@H](O)[C@H]2O)CC[C@]2(C)[C@H]3C(=O)C=C4[C@@H]5C[C@@](C)(C(=O)[O-])CC[C@]5(C)CC[C@@]4(C)[C@]3(C)CC[C@@H]12
- H2O [water]: CHEBI:15377; formula H2O, charge 0; SMILES O
- 2-(beta-D-glucuronosyl)-D-glucuronate [2-(β-D-glucopyranosyluronate)-D-glucuronate(2−)]: CHEBI:58230; formula C12H16O13, charge -2; SMILES O=C([O-])[C@H]1O[C@@H](O[C@@H]2[C@@H](O)[C@H](O)[C@@H](C(=O)[O-])O[C@H]2O)[C@H](O)[C@@H](O)[C@@H]1O
- glycyrrhetinate: CHEBI:17573; formula C30H45O4, charge -1; SMILES CC1(C)[C@@H](O)CC[C@]2(C)[C@H]3C(=O)C=C4[C@@H]5C[C@@](C)(C(=O)[O-])CC[C@]5(C)CC[C@@]4(C)[C@]3(C)CC[C@@H]12
Reaction SMILES (left to right): [H][C@]12C(=O)C=C3[C@]4([H])C[C@@](C)(C(=O)[O-])CC[C@]4(C)CC[C@@]3(C)[C@]1(C)CC[C@@]1([H])C(C)(C)[C@@H](O[C@H]3O[C@H](C(=O)[O-])[C@@H](O)[C@H](O)[C@H]3O[C@@H]3O[C@H](C(=O)[O-])[C@@H](O)[C@H](O)[C@H]3O)CC[C@]21C.[H]O[H]>>O=C([O-])[C@H]1O[C@@H](O[C@@H]2[C@@H](O)[C@H](O)[C@@H](C(=O)[O-])O[C@H]2O)[C@H](O)[C@@H](O)[C@@H]1O.[H][C@]12C(=O)C=C3[C@]4([H])C[C@@](C)(C(=O)[O-])CC[C@]4(C)CC[C@@]3(C)[C@]1(C)CC[C@@]1([H])C(C)(C)[C@@H](O)CC[C@]21C
Status: approved, chemically balanced.
Gene Ontology function: GO:0047967 glycyrrhizinate beta-glucuronidase activity
Cross-references: MetaCyc GLYCYRRHIZINATE-BETA-GLUCURONIDASE-RXN; KEGG R03906
Comment: Published in: Muro, T., Kuramoto, T., Imoto, K. and Okada, S. Purification and some properties of glycyrrhizinic acid hydrolase from Aspergillus niger GRM3. Agric. Biol. Chem. 50 (1986) 687–692.
